# Sodium phosphate 2
Class: transporter
Family: SLC34 family of sodium phosphate co-transporters
Genes: human SLC34A2; mouse Slc34a2; rat Slc34a2

Ligands:
1. lifastuzumab vedotin (antibody, binding, selective; human)
2. compound 15 [PMID: 35034442] (inhibitor, inhibition; pIC50 7.2; human; PMID 35034442)